Amitriptyline
Organism: Homo sapiens

Receptors in cell-cell communication lists:
1. ACKR3 (Atypical chemokine receptor 3): listed by MetaLinksDB; metabolite binding; score 286
2. ADORA1 (Adenosine receptor A1): listed by MetaLinksDB; metabolite binding; score 286
3. ADORA2A (Adenosine receptor A2a): listed by MetaLinksDB; metabolite binding; score 286
4. ADORA2B (Adenosine receptor A2b): listed by MetaLinksDB; metabolite binding; score 286
5. ADRA1A (Alpha-1A adrenergic receptor): listed by MetaLinksDB; metabolite binding; score 981; metabolite inhibition
6. ADRA1B (Alpha-1B adrenergic receptor): listed by MetaLinksDB; metabolite binding; score 966; metabolite inhibition
7. ADRA1D (Alpha-1D adrenergic receptor): listed by MetaLinksDB; metabolite binding; score 971; metabolite inhibition
8. ADRA2A (Alpha-2A adrenergic receptor): listed by MetaLinksDB; metabolite binding; score 921; metabolite inhibition
9. ADRA2C (Alpha-2C adrenergic receptor): listed by MetaLinksDB; metabolite binding; score 774
10. ADRB1 (Beta-1 adrenergic receptor): listed by MetaLinksDB; metabolite binding; score 852
11. ADRB2 (Beta-2 adrenergic receptor): listed by MetaLinksDB; metabolite binding; score 286
12. ADRB3 (Beta-3 adrenergic receptor): listed by MetaLinksDB; metabolite binding; score 286
13. AGTR1 (Type-1 angiotensin II receptor): listed by MetaLinksDB; metabolite binding; score 286
14. AGTR2 (Type-2 angiotensin II receptor): listed by MetaLinksDB; metabolite binding; score 286
15. APLNR (Apelin receptor): listed by MetaLinksDB; metabolite binding; score 286
16. AVPR1A (Vasopressin V1a receptor): listed by MetaLinksDB; metabolite binding; score 286
17. AVPR1B (Vasopressin V1b receptor): listed by MetaLinksDB; metabolite binding; score 286
18. AVPR2 (Vasopressin V2 receptor): listed by MetaLinksDB; metabolite binding; score 286
19. BDKRB1 (B1 bradykinin receptor): listed by MetaLinksDB; metabolite binding; score 286
20. BRS3 (Bombesin receptor subtype-3): listed by MetaLinksDB; metabolite binding; score 286
21. CCKAR (Cholecystokinin receptor type A): listed by MetaLinksDB; metabolite binding; score 286
22. CCKBR (Gastrin/cholecystokinin type B receptor): listed by MetaLinksDB; metabolite binding; score 286
23. CCR1 (C-C chemokine receptor type 1): listed by MetaLinksDB; metabolite binding; score 286
24. CCR3 (C-C chemokine receptor type 3): listed by MetaLinksDB; metabolite binding; score 286
25. CCR4 (C-C chemokine receptor type 4): listed by MetaLinksDB; metabolite binding; score 286
26. CCR5 (C-C chemokine receptor type 5): listed by MetaLinksDB; metabolite binding; score 286
27. CCR9 (C-C chemokine receptor type 9): listed by MetaLinksDB; metabolite binding; score 286
28. CHRM1 (Muscarinic acetylcholine receptor M1): listed by MetaLinksDB; metabolite binding; score 972; metabolite inhibition
29. CHRM2 (Muscarinic acetylcholine receptor M2): listed by MetaLinksDB; metabolite binding; score 951; metabolite inhibition
30. CHRM3 (Muscarinic acetylcholine receptor M3): listed by MetaLinksDB; metabolite binding; score 971; metabolite inhibition
31. CHRM4 (Muscarinic acetylcholine receptor M4): listed by MetaLinksDB; metabolite binding; score 978; metabolite inhibition
32. CHRM5 (Muscarinic acetylcholine receptor M5): listed by MetaLinksDB; metabolite binding; score 970; metabolite inhibition
33. CNR1 (Cannabinoid receptor 1): listed by MetaLinksDB; metabolite binding; score 345
34. CNR2 (Cannabinoid receptor 2): listed by MetaLinksDB; metabolite binding; score 286
35. CXCR4 (C-X-C chemokine receptor type 4): listed by MetaLinksDB; metabolite binding; score 286
36. CXCR6 (C-X-C chemokine receptor type 6): listed by MetaLinksDB; metabolite binding; score 286
37. DRD2 (Dopamine receptor D2): listed by MetaLinksDB; metabolite binding; score 623
38. DRD3 (Dopamine receptor D3): listed by MetaLinksDB; metabolite binding; score 614
39. DRD4 (Dopamine receptor D4): listed by MetaLinksDB; metabolite binding; score 345
40. DRD5 (Dopamine receptor D5): listed by MetaLinksDB; metabolite binding; score 597
41. EDNRA (Endothelin-1 receptor): listed by MetaLinksDB; metabolite binding; score 286
42. EDNRB (Endothelin receptor type B): listed by MetaLinksDB; metabolite binding; score 286
43. FFAR4 (Free fatty acid receptor 4): listed by MetaLinksDB; metabolite binding; score 286
44. GALR1 (Galanin receptor type 1): listed by MetaLinksDB; metabolite binding; score 286
45. GALR2 (Galanin receptor type 2): listed by MetaLinksDB; metabolite binding; score 286
46. GALR3 (Galanin receptor type 3): listed by MetaLinksDB; metabolite binding; score 286
47. GHSR (Growth hormone secretagogue receptor type 1): listed by MetaLinksDB; metabolite binding; score 286
48. GNRHR (Gonadotropin-releasing hormone receptor): listed by MetaLinksDB; metabolite binding; score 286
49. GPR119 (Glucose-dependent insulinotropic receptor): listed by MetaLinksDB; metabolite binding; score 286
50. GPR12 (G protein-coupled receptor 12): listed by MetaLinksDB; metabolite binding; score 286
51. GPR135 (G protein-coupled receptor 135): listed by MetaLinksDB; metabolite binding; score 286
52. GPR139 (Probable G protein-coupled receptor 139): listed by MetaLinksDB; metabolite binding; score 286
53. GPR142 (G protein-coupled receptor 142): listed by MetaLinksDB; metabolite binding; score 286
54. GPR148 (Probable G protein-coupled receptor 148): listed by MetaLinksDB; metabolite binding; score 286
55. GPR150 (Probable G protein-coupled receptor 150): listed by MetaLinksDB; metabolite binding; score 286
56. GPR151 (G protein-coupled receptor 151): listed by MetaLinksDB; metabolite binding; score 286
57. GPR173 (Probable G protein-coupled receptor 173): listed by MetaLinksDB; metabolite binding; score 286
58. GPR176 (G protein-coupled receptor 176): listed by MetaLinksDB; metabolite binding; score 286
59. GPR19 (Probable G protein-coupled receptor 19): listed by MetaLinksDB; metabolite binding; score 286
60. GPR22 (G protein-coupled receptor 22): listed by MetaLinksDB; metabolite binding; score 286
61. GPR26 (G protein-coupled receptor 26): listed by MetaLinksDB; metabolite binding; score 286
62. GPR27 (Probable G protein-coupled receptor 27): listed by MetaLinksDB; metabolite binding; score 286
63. GPR3 (G protein-coupled receptor 3): listed by MetaLinksDB; metabolite binding; score 286
64. GPR37 (Prosaposin receptor GPR37): listed by MetaLinksDB; metabolite binding; score 286
65. GPR37L1 (G protein-coupled receptor 37-like 1): listed by MetaLinksDB; metabolite binding; score 286
66. GPR39 (G protein-coupled receptor 39): listed by MetaLinksDB; metabolite binding; score 286
67. GPR45 (Probable G protein-coupled receptor 45): listed by MetaLinksDB; metabolite binding; score 286
68. GPR52 (G protein-coupled receptor 52): listed by MetaLinksDB; metabolite binding; score 286
69. GPR6 (G protein-coupled receptor 6): listed by MetaLinksDB; metabolite binding; score 286
70. GPR61 (G protein-coupled receptor 61): listed by MetaLinksDB; metabolite binding; score 286
71. GPR62 (G protein-coupled receptor 62): listed by MetaLinksDB; metabolite binding; score 286
72. GPR63 (Probable G protein-coupled receptor 63): listed by MetaLinksDB; metabolite binding; score 286
73. GPR65 (G protein-coupled receptor 65): listed by MetaLinksDB; metabolite binding; score 286
74. GPR78 (G protein-coupled receptor 78): listed by MetaLinksDB; metabolite binding; score 286
75. GPR83 (G protein-coupled receptor 83): listed by MetaLinksDB; metabolite binding; score 286
76. GPR84 (G protein-coupled receptor 84): listed by MetaLinksDB; metabolite binding; score 286
77. GPR85 (Probable G protein-coupled receptor 85): listed by MetaLinksDB; metabolite binding; score 286
78. GPR88 (G protein-coupled receptor 88): listed by MetaLinksDB; metabolite binding; score 286
79. GRPR (Gastrin-releasing peptide receptor): listed by MetaLinksDB; metabolite binding; score 286
80. HCRTR1 (Orexin/Hypocretin receptor type 1): listed by MetaLinksDB; metabolite binding; score 286
81. HCRTR2 (Orexin receptor type 2): listed by MetaLinksDB; metabolite binding; score 286
82. HRH1 (Histamine H1 receptor): listed by MetaLinksDB; metabolite binding; score 993; metabolite inhibition
83. HRH2 (Histamine H2 receptor): listed by MetaLinksDB; metabolite binding; score 900; metabolite inhibition
84. HRH3 (Histamine H3 receptor): listed by MetaLinksDB; metabolite binding; score 353
85. HRH4 (Histamine H4 receptor): listed by MetaLinksDB; metabolite binding; score 922
86. HTR1A (5-hydroxytryptamine receptor 1A): listed by MetaLinksDB; metabolite binding; score 988; metabolite inhibition
87. HTR1B (5-hydroxytryptamine receptor 1B): listed by MetaLinksDB; metabolite binding; score 930
88. HTR1E (5-hydroxytryptamine receptor 1E): listed by MetaLinksDB; metabolite binding; score 286
89. HTR1F (5-hydroxytryptamine receptor 1F): listed by MetaLinksDB; metabolite binding; score 370
90. HTR2B (5-hydroxytryptamine receptor 2B): listed by MetaLinksDB; metabolite binding; score 677
91. HTR2C (5-hydroxytryptamine receptor 2C): listed by MetaLinksDB; metabolite binding; score 975
92. HTR4 (5-hydroxytryptamine receptor 4): listed by MetaLinksDB; metabolite binding; score 353
93. HTR5A (5-hydroxytryptamine receptor 5A): listed by MetaLinksDB; metabolite binding; score 286
94. HTR6 (5-hydroxytryptamine receptor 6): listed by MetaLinksDB; metabolite binding; score 948; metabolite inhibition
95. HTR7 (5-hydroxytryptamine receptor 7): listed by MetaLinksDB; metabolite binding; score 924; metabolite inhibition
96. KCNA1 (Potassium voltage-gated channel subfamily A member 1): listed by MetaLinksDB; metabolite inhibition; score 958
97. KCND2 (A-type voltage-gated potassium channel KCND2): listed by MetaLinksDB; metabolite inhibition; score 800
98. KCND3 (A-type voltage-gated potassium channel KCND3): listed by MetaLinksDB; metabolite inhibition; score 800
99. KCNQ2 (Potassium voltage-gated channel subfamily KQT member 2): listed by MetaLinksDB; metabolite inhibition; score 800
100. KISS1R (KiSS-1 receptor): listed by MetaLinksDB; metabolite binding; score 286
101. LPAR1 (Lysophosphatidic acid receptor 1): listed by MetaLinksDB; metabolite binding; score 286
102. LPAR2 (Lysophosphatidic acid receptor 2): listed by MetaLinksDB; metabolite binding; score 286
103. LPAR3 (Lysophosphatidic acid receptor 3): listed by MetaLinksDB; metabolite binding; score 286
104. LTB4R (Leukotriene B4 receptor 1): listed by MetaLinksDB; metabolite binding; score 286
105. LTB4R2 (Leukotriene B4 receptor 2): listed by MetaLinksDB; metabolite binding; score 286
106. MC1R (Melanocyte-stimulating hormone receptor): listed by MetaLinksDB; metabolite binding; score 286
107. MC2R (Adrenocorticotropic hormone receptor): listed by MetaLinksDB; metabolite binding; score 286
108. MC3R (Melanocortin receptor 3): listed by MetaLinksDB; metabolite binding; score 286
109. MC4R (Melanocortin receptor 4): listed by MetaLinksDB; metabolite binding; score 286
110. MC5R (Melanocortin receptor 5): listed by MetaLinksDB; metabolite binding; score 286
111. MCHR1 (Melanin-concentrating hormone receptor 1): listed by MetaLinksDB; metabolite binding; score 286
112. MCHR2 (Melanin-concentrating hormone receptor 2): listed by MetaLinksDB; metabolite binding; score 286
113. MLNR (Motilin receptor): listed by MetaLinksDB; metabolite binding; score 286
114. NMBR (Neuromedin-B receptor): listed by MetaLinksDB; metabolite binding; score 286
115. NMUR1 (Neuromedin-U receptor 1): listed by MetaLinksDB; metabolite binding; score 286
116. NMUR2 (Neuromedin-U receptor 2): listed by MetaLinksDB; metabolite binding; score 286
117. NPBWR2 (Neuropeptides B/W receptor type 2): listed by MetaLinksDB; metabolite binding; score 286
118. NPFFR1 (Neuropeptide FF receptor 1): listed by MetaLinksDB; metabolite binding; score 286
119. NPFFR2 (Neuropeptide FF receptor 2): listed by MetaLinksDB; metabolite binding; score 286
120. NPSR1 (Neuropeptide S receptor): listed by MetaLinksDB; metabolite binding; score 286
121. NPY1R (Neuropeptide Y receptor type 1): listed by MetaLinksDB; metabolite binding; score 286
122. NPY2R (Neuropeptide Y receptor type 2): listed by MetaLinksDB; metabolite binding; score 286
123. NPY4R (Neuropeptide Y receptor type 4): listed by MetaLinksDB; metabolite binding; score 286
124. NPY5R (Neuropeptide Y receptor type 5): listed by MetaLinksDB; metabolite binding; score 286
125. NTRK1 (High affinity nerve growth factor receptor): listed by MetaLinksDB; metabolite binding; score 800; metabolite activation
126. NTRK2 (BDNF/NT-3 growth factors receptor): listed by MetaLinksDB; metabolite binding; score 824; metabolite activation
127. NTSR1 (Neurotensin receptor type 1): listed by MetaLinksDB; metabolite binding; score 286
128. NTSR2 (Neurotensin receptor type 2): listed by MetaLinksDB; metabolite binding; score 286
129. OPN1LW (Long-wave-sensitive opsin 1): listed by MetaLinksDB; metabolite binding; score 286
130. OPN1SW (Short-wave-sensitive opsin 1): listed by MetaLinksDB; metabolite binding; score 286
131. OPN3 (Opsin-3): listed by MetaLinksDB; metabolite binding; score 286
132. OPN4 (Melanopsin): listed by MetaLinksDB; metabolite binding; score 286
133. OPN5 (Opsin-5): listed by MetaLinksDB; metabolite binding; score 286
134. OPRD1 (Delta-type opioid receptor): listed by MetaLinksDB; metabolite binding; score 852; metabolite activation
135. OPRK1 (Kappa-type opioid receptor): listed by MetaLinksDB; metabolite binding; score 852; metabolite activation
136. OPRL1 (Nociceptin receptor): listed by MetaLinksDB; metabolite binding; score 286
137. OPRM1 (Mu-type opioid receptor): listed by MetaLinksDB; metabolite binding; score 896
138. OXTR (Oxytocin receptor): listed by MetaLinksDB; metabolite binding; score 286
139. PRLHR (Prolactin-releasing peptide receptor): listed by MetaLinksDB; metabolite binding; score 286
140. PROKR1 (Prokineticin receptor 1): listed by MetaLinksDB; metabolite binding; score 286
141. PROKR2 (Prokineticin receptor 2): listed by MetaLinksDB; metabolite binding; score 286
142. PTGDR (Prostaglandin D2 receptor): listed by MetaLinksDB; metabolite binding; score 286
143. PTGER1 (Prostaglandin E2 receptor EP1 subtype): listed by MetaLinksDB; metabolite binding; score 286
144. PTGER2 (Prostaglandin E2 receptor EP2 subtype): listed by MetaLinksDB; metabolite binding; score 286
145. PTGER3 (Prostaglandin E2 receptor EP3 subtype): listed by MetaLinksDB; metabolite binding; score 286
146. PTGER4 (Prostaglandin E2 receptor EP4 subtype): listed by MetaLinksDB; metabolite binding; score 286
147. PTGFR (Prostaglandin F2-alpha receptor): listed by MetaLinksDB; metabolite binding; score 286
148. PTGIR (Prostacyclin receptor): listed by MetaLinksDB; metabolite binding; score 286
149. QRFPR (Pyroglutamylated RF-amide peptide receptor): listed by MetaLinksDB; metabolite binding; score 286
150. RHO (Rhodopsin): listed by MetaLinksDB; metabolite binding; score 286
151. RXFP3 (Relaxin-3 receptor 1): listed by MetaLinksDB; metabolite binding; score 286
152. RXFP4 (Relaxin-3 receptor 2): listed by MetaLinksDB; metabolite binding; score 286
153. SLC6A2 (Sodium-dependent noradrenaline transporter): listed by MetaLinksDB; metabolite inhibition; score 967
154. SLC6A4 (Sodium-dependent serotonin transporter): listed by MetaLinksDB; metabolite inhibition; score 980
155. SSTR1 (Somatostatin receptor type 1): listed by MetaLinksDB; metabolite binding; score 286
156. SSTR2 (Somatostatin receptor type 2): listed by MetaLinksDB; metabolite binding; score 286
157. SSTR4 (Somatostatin receptor type 4): listed by MetaLinksDB; metabolite binding; score 286
158. SSTR5 (Somatostatin receptor type 5): listed by MetaLinksDB; metabolite binding; score 286
159. TAAR1 (Trace amine-associated receptor 1): listed by MetaLinksDB; metabolite binding; score 286
160. TAAR2 (Trace amine-associated receptor 2): listed by MetaLinksDB; metabolite binding; score 286
161. TAAR5 (Trace amine-associated receptor 5): listed by MetaLinksDB; metabolite binding; score 286
162. TAAR6 (Trace amine-associated receptor 6): listed by MetaLinksDB; metabolite binding; score 286
163. TAAR8 (Trace amine-associated receptor 8): listed by MetaLinksDB; metabolite binding; score 286
164. TBXA2R (Thromboxane A2 receptor): listed by MetaLinksDB; metabolite binding; score 286
165. TRHR (Thyrotropin-releasing hormone receptor): listed by MetaLinksDB; metabolite binding; score 286
166. UTS2R (Urotensin-2 receptor): listed by MetaLinksDB; metabolite binding; score 286